Carbamoyl-phosphate synthase arginine-specific small chain (gene CPA1, UniProt Q1DUF5, HMDBP12589); also called CPS-A, Arginine-specific carbamoyl-phosphate synthetase, glutamine chain

Organism: Coccidioides immitis RS
EC: 6.3.5.5
Domains: CPSase_sm_chain (PF00988), GATase (PF00117)

Associated metabolites:
Carbamoyl

Pathways:
Alanine, aspartate and glutamate metabolism (map00250); Biosynthesis of cofactors (map01240); L-arginine biosynthesis; Pyrimidine metabolism (map00240)

Gene Ontology:
Biological process: glutamine metabolic process; arginine biosynthetic process; 'de novo' pyrimidine nucleobase biosynthetic process
Cellular component: cytoplasm
Molecular function: ATP binding; carbamoyl-phosphate synthase (glutamine-hydrolyzing) activity

References:
PMID 19717792, PMID 20516208